Caption: Comparing the assimilation pathways of: sulfur (left); and selenium (right), in plants of the genus Allium. After absorption of the sulfate and the selenate in the roots, these are transported to the leaves via apoplast (1); in the plastids are reduced to sulfide and selenide respectively. The first step is the activation of the molecule 5′AMP, by the action of the enzyme ATP Sulfurylase (3), encoded in Allium by the ATPS gene in the S pathway, and by the APS gene and isoforms in the Se pathway, forming 5′-adenosinphosphosulfate (APS) and APSe respectively. From these compounds arise the so-called primary route and secondary route or pathway of sulfation. In the primary route, APS (4) is reduced to sulfite (SO32−) and APSe to selenite (SeO32−) by APS reductase, which is encoded by the APSR gene in the S pathway and by the APS gene in the Se route. Subsequently, the sulfite and selenite are converted to sulfide and selenide, by the action of sulfite reductase, encoded by the SiR gene in the path of S. The gene encoding this enzyme in the Se pathway is not yet known. Subsequently, sulfide and selenide will be incorporated into the skeleton of acetyl serine by the enzymatic complex cysteine synthase (6), formed by the acetyl serine transferase and O-acetylserinatiolase, resulting in the formation of cysteine or selenocysteine. In Allium, the genes encoding this enzymatic complex are BASAS1 for the S and GCS pathway, along with their isoforms. For the Se path, it is thought to be similar to that reported in arabidopsis, where the genes CS26, CYSC1, CYSD1, CYSD2, DES1, OASA1, OASA2, OASB, and OASC participate. The amino acids cysteine and selenocysteine are the starting point of various metabolic pathways such as the formation of dimethyldisulfide by the methylation of Cys or dimethyl diselenide by the methylation of SeCys (7), incorporation into proteins (8) and formation of glutathione (GSH) in the S pathway and the sulfoxide Se-allyl-l-cysteine in Se (9). From the GSH the sulfoxides are synthesized, which originate thiosulfinates, volatile compounds characteristic of Allium, as well as the formation of hydrogen sulfide by the enzyme desulfhydrase and seleniuric acid (10), or the synthesis of the amino acid methionine, or its equivalent, selenium methionine, by the action of the enzyme methionine synthase, encoded for both elements by the MS gene in arabidopsis (11). From methionine, dimethylsulfide propionate (DMSP) or DMSeP can be obtained using the enzyme methionine methyltransferase, which is encoded by the HMT gene for S and by the MMT gene for Se, hence the synthesis of dimethyl sulfide DMS or DMSe which are volatile compounds (13). In the secondary or sulfation route, phosphoadenosine phosphosulfate (PAPS) is synthesized from APS, catalyzed by the enzyme sulfotransferase (2), resulting in sulfonated compounds such as glucosinolates (2). This secondary route has not been observed for Se.
Paper: Selenium and Sulfur to Produce Allium Functional Crops. Susana González-Morales, et al. Molecules. 2017 Apr;22(4):558. PMC6154330, F2
Pathway figure: Comparing the assimilation pathways of: sulfur (left); and selenium (right), in plants of the genus Allium
